A lipid-related gene of Caenorhabditis elegans (LIPID MAPS Proteome Database).

GO function: calcium channel activity (TAS)
GO process: calcium ion transmembrane transport (TAS); lipid transport involved in lipid storage (IGI); lysosomal transport (IMP); lysosome organization (IMP); regulation of endocytosis (IMP)
GO component: cytoplasmic membrane-bounded vesicle (IDA); lysosome (IDA)
Domains: PKD1_2_channel

This is cup-5, Protein CUP-5 (Caenorhabditis elegans).